Organism: Methanosphaerula palustris (strain ATCC BAA-1556 / DSM 19958 / E1-9c)

Sub-pathway: (S)-dihydroorotate from bicarbonate
Step 1 of 3: Carbamoyl phosphate synthase large chain, gene carB (Mpal_2319), UniProt B8GEA3, EC 6.3.4.16, 6.3.5.5
  hydrogencarbonate + L-glutamine + 2 ATP + H2O = carbamoyl phosphate + L-glutamate + 2 ADP + phosphate + 2 H(+) [RHEA:18633]
  hydrogencarbonate + NH4(+) + 2 ATP = carbamoyl phosphate + 2 ADP + phosphate + 2 H(+) [RHEA:18029]
  Cofactors: Mg(2+), Mn(2+)
  Function: Large subunit of the glutamine-dependent carbamoyl phosphate synthetase (CPSase). CPSase catalyzes the formation of carbamoyl phosphate from the ammonia moiety of glutamine, carbonate, and phosphate donated by ATP, constituting the first step of 2 biosynthetic pathways, one leading to arginine and/or urea and the other to pyrimidine nucleotides. The large subunit (synthetase) binds the substrates ammonia (free or transferred from glutamine from the small subunit), hydrogencarbonate and ATP and carries out an ATP-coupled ligase reaction, activating hydrogencarbonate by forming carboxy phosphate which reacts with ammonia to form carbamoyl phosphate.
  Evidence for the pathway: by sequence model
Step 2 of 3: Aspartate carbamoyltransferase catalytic subunit, gene pyrB (Mpal_2536), UniProt B8GF03, EC 2.1.3.2
  carbamoyl phosphate + L-aspartate = N-carbamoyl-L-aspartate + phosphate + H(+) [RHEA:20013]
  Function: Catalyzes the condensation of carbamoyl phosphate and aspartate to form carbamoyl aspartate and inorganic phosphate, the committed step in the de novo pyrimidine nucleotide biosynthesis pathway.
  Evidence for the pathway: by sequence model

Pathway: UMP biosynthesis via de novo pathway (pyrimidine metabolism) in Methanosphaerula palustris (strain ATCC BAA-1556 / DSM 19958 / E1-9c).
